PCB 180 (part 5 of 17)
Mus musculus, Comparative Toxicogenomics Database, MeSH C410127

- [2,4,4'-trichlorobiphenyl co-treated with 2,5,2',5'-tetrachlorobiphenyl co-treated with 2,4,5,2',5'-pentachlorobiphenyl co-treated with 2,2',3',4,4',5-hexachlorobiphenyl co-treated with 2,4,5,2',4',5'-hexachlorobiphenyl co-treated with PCB 180] results in decreased expression of DGKG mRNA (PMID 25510870)
- [2,4,4'-trichlorobiphenyl co-treated with 2,5,2',5'-tetrachlorobiphenyl co-treated with 2,4,5,2',5'-pentachlorobiphenyl co-treated with 2,2',3',4,4',5-hexachlorobiphenyl co-treated with 2,4,5,2',4',5'-hexachlorobiphenyl co-treated with PCB 180] results in decreased expression of DIP2B mRNA (PMID 25510870)
- [2,4,4'-trichlorobiphenyl co-treated with 2,5,2',5'-tetrachlorobiphenyl co-treated with 2,4,5,2',5'-pentachlorobiphenyl co-treated with 2,2',3',4,4',5-hexachlorobiphenyl co-treated with 2,4,5,2',4',5'-hexachlorobiphenyl co-treated with PCB 180] results in decreased expression of DIRAS2 mRNA (PMID 25510870)
- [2,4,4'-trichlorobiphenyl co-treated with 2,5,2',5'-tetrachlorobiphenyl co-treated with 2,4,5,2',5'-pentachlorobiphenyl co-treated with 2,2',3',4,4',5-hexachlorobiphenyl co-treated with 2,4,5,2',4',5'-hexachlorobiphenyl co-treated with PCB 180] results in increased expression of DISC1 mRNA (PMID 25510870)
- [2,4,4'-trichlorobiphenyl co-treated with 2,5,2',5'-tetrachlorobiphenyl co-treated with 2,4,5,2',5'-pentachlorobiphenyl co-treated with 2,2',3',4,4',5-hexachlorobiphenyl co-treated with 2,4,5,2',4',5'-hexachlorobiphenyl co-treated with PCB 180] results in decreased expression of DISP2 mRNA (PMID 25510870)
- [2,4,4'-trichlorobiphenyl co-treated with 2,5,2',5'-tetrachlorobiphenyl co-treated with 2,4,5,2',5'-pentachlorobiphenyl co-treated with 2,2',3',4,4',5-hexachlorobiphenyl co-treated with 2,4,5,2',4',5'-hexachlorobiphenyl co-treated with PCB 180] results in decreased expression of DKK4 mRNA (PMID 25510870)
- [2,4,4'-trichlorobiphenyl co-treated with 2,5,2',5'-tetrachlorobiphenyl co-treated with 2,4,5,2',5'-pentachlorobiphenyl co-treated with 2,2',3',4,4',5-hexachlorobiphenyl co-treated with 2,4,5,2',4',5'-hexachlorobiphenyl co-treated with PCB 180] results in increased expression of DLEU2 mRNA (PMID 25510870)
- [2,4,4'-trichlorobiphenyl co-treated with 2,5,2',5'-tetrachlorobiphenyl co-treated with 2,4,5,2',5'-pentachlorobiphenyl co-treated with 2,2',3',4,4',5-hexachlorobiphenyl co-treated with 2,4,5,2',4',5'-hexachlorobiphenyl co-treated with PCB 180] results in decreased expression of DLEU7 mRNA (PMID 25510870)
- [2,4,4'-trichlorobiphenyl co-treated with 2,5,2',5'-tetrachlorobiphenyl co-treated with 2,4,5,2',5'-pentachlorobiphenyl co-treated with 2,2',3',4,4',5-hexachlorobiphenyl co-treated with 2,4,5,2',4',5'-hexachlorobiphenyl co-treated with PCB 180] results in decreased expression of DLG2 mRNA (PMID 25510870)
- [2,4,4'-trichlorobiphenyl co-treated with 2,5,2',5'-tetrachlorobiphenyl co-treated with 2,4,5,2',5'-pentachlorobiphenyl co-treated with 2,2',3',4,4',5-hexachlorobiphenyl co-treated with 2,4,5,2',4',5'-hexachlorobiphenyl co-treated with PCB 180] results in increased expression of DLGAP5 mRNA (PMID 25510870)
- [2,4,4'-trichlorobiphenyl co-treated with 2,5,2',5'-tetrachlorobiphenyl co-treated with 2,4,5,2',5'-pentachlorobiphenyl co-treated with 2,2',3',4,4',5-hexachlorobiphenyl co-treated with 2,4,5,2',4',5'-hexachlorobiphenyl co-treated with PCB 180] results in decreased expression of DMD mRNA (PMID 25510870)
- [2,4,4'-trichlorobiphenyl co-treated with 2,5,2',5'-tetrachlorobiphenyl co-treated with 2,4,5,2',5'-pentachlorobiphenyl co-treated with 2,2',3',4,4',5-hexachlorobiphenyl co-treated with 2,4,5,2',4',5'-hexachlorobiphenyl co-treated with PCB 180] results in decreased expression of DMRTC1B mRNA (PMID 25510870)
- [2,4,4'-trichlorobiphenyl co-treated with 2,5,2',5'-tetrachlorobiphenyl co-treated with 2,4,5,2',5'-pentachlorobiphenyl co-treated with 2,2',3',4,4',5-hexachlorobiphenyl co-treated with 2,4,5,2',4',5'-hexachlorobiphenyl co-treated with PCB 180] results in decreased expression of DNAH8 mRNA (PMID 25510870)
- [2,4,4'-trichlorobiphenyl co-treated with 2,5,2',5'-tetrachlorobiphenyl co-treated with 2,4,5,2',5'-pentachlorobiphenyl co-treated with 2,2',3',4,4',5-hexachlorobiphenyl co-treated with 2,4,5,2',4',5'-hexachlorobiphenyl co-treated with PCB 180] results in decreased expression of DNAJC27 mRNA (PMID 25510870)
- [2,4,4'-trichlorobiphenyl co-treated with 2,5,2',5'-tetrachlorobiphenyl co-treated with 2,4,5,2',5'-pentachlorobiphenyl co-treated with 2,2',3',4,4',5-hexachlorobiphenyl co-treated with 2,4,5,2',4',5'-hexachlorobiphenyl co-treated with PCB 180] results in decreased expression of DNAJC6 mRNA (PMID 25510870)
- [2,4,4'-trichlorobiphenyl co-treated with 2,5,2',5'-tetrachlorobiphenyl co-treated with 2,4,5,2',5'-pentachlorobiphenyl co-treated with 2,2',3',4,4',5-hexachlorobiphenyl co-treated with 2,4,5,2',4',5'-hexachlorobiphenyl co-treated with PCB 180] results in decreased expression of DNASE2B mRNA (PMID 25510870)
- [2,4,4'-trichlorobiphenyl co-treated with 2,5,2',5'-tetrachlorobiphenyl co-treated with 2,4,5,2',5'-pentachlorobiphenyl co-treated with 2,2',3',4,4',5-hexachlorobiphenyl co-treated with 2,4,5,2',4',5'-hexachlorobiphenyl co-treated with PCB 180] results in increased expression of DNMT3B mRNA (PMID 25510870)
- [2,4,4'-trichlorobiphenyl co-treated with 2,5,2',5'-tetrachlorobiphenyl co-treated with 2,4,5,2',5'-pentachlorobiphenyl co-treated with 2,2',3',4,4',5-hexachlorobiphenyl co-treated with 2,4,5,2',4',5'-hexachlorobiphenyl co-treated with PCB 180] results in decreased expression of DNMT3L mRNA (PMID 25510870)
- [2,4,4'-trichlorobiphenyl co-treated with 2,5,2',5'-tetrachlorobiphenyl co-treated with 2,4,5,2',5'-pentachlorobiphenyl co-treated with 2,2',3',4,4',5-hexachlorobiphenyl co-treated with 2,4,5,2',4',5'-hexachlorobiphenyl co-treated with PCB 180] results in increased expression of DOCK11 mRNA (PMID 25510870)
- [2,4,4'-trichlorobiphenyl co-treated with 2,5,2',5'-tetrachlorobiphenyl co-treated with 2,4,5,2',5'-pentachlorobiphenyl co-treated with 2,2',3',4,4',5-hexachlorobiphenyl co-treated with 2,4,5,2',4',5'-hexachlorobiphenyl co-treated with PCB 180] results in increased expression of DOCK7 mRNA (PMID 25510870)
- [2,4,4'-trichlorobiphenyl co-treated with 2,5,2',5'-tetrachlorobiphenyl co-treated with 2,4,5,2',5'-pentachlorobiphenyl co-treated with 2,2',3',4,4',5-hexachlorobiphenyl co-treated with 2,4,5,2',4',5'-hexachlorobiphenyl co-treated with PCB 180] results in decreased expression of DOK3 mRNA (PMID 25510870)
- [2,4,4'-trichlorobiphenyl co-treated with 2,5,2',5'-tetrachlorobiphenyl co-treated with 2,4,5,2',5'-pentachlorobiphenyl co-treated with 2,2',3',4,4',5-hexachlorobiphenyl co-treated with 2,4,5,2',4',5'-hexachlorobiphenyl co-treated with PCB 180] results in decreased expression of DOK6 mRNA (PMID 25510870)
- [2,4,4'-trichlorobiphenyl co-treated with 2,5,2',5'-tetrachlorobiphenyl co-treated with 2,4,5,2',5'-pentachlorobiphenyl co-treated with 2,2',3',4,4',5-hexachlorobiphenyl co-treated with 2,4,5,2',4',5'-hexachlorobiphenyl co-treated with PCB 180] results in increased expression of DPH5 mRNA (PMID 25510870)
- [2,4,4'-trichlorobiphenyl co-treated with 2,5,2',5'-tetrachlorobiphenyl co-treated with 2,4,5,2',5'-pentachlorobiphenyl co-treated with 2,2',3',4,4',5-hexachlorobiphenyl co-treated with 2,4,5,2',4',5'-hexachlorobiphenyl co-treated with PCB 180] results in decreased expression of DPP10 mRNA (PMID 25510870)
- [2,4,4'-trichlorobiphenyl co-treated with 2,5,2',5'-tetrachlorobiphenyl co-treated with 2,4,5,2',5'-pentachlorobiphenyl co-treated with 2,2',3',4,4',5-hexachlorobiphenyl co-treated with 2,4,5,2',4',5'-hexachlorobiphenyl co-treated with PCB 180] results in decreased expression of DPPA1 mRNA (PMID 25510870)
- [2,4,4'-trichlorobiphenyl co-treated with 2,5,2',5'-tetrachlorobiphenyl co-treated with 2,4,5,2',5'-pentachlorobiphenyl co-treated with 2,2',3',4,4',5-hexachlorobiphenyl co-treated with 2,4,5,2',4',5'-hexachlorobiphenyl co-treated with PCB 180] results in increased expression of DRAXIN mRNA (PMID 25510870)
- [2,4,4'-trichlorobiphenyl co-treated with 2,5,2',5'-tetrachlorobiphenyl co-treated with 2,4,5,2',5'-pentachlorobiphenyl co-treated with 2,2',3',4,4',5-hexachlorobiphenyl co-treated with 2,4,5,2',4',5'-hexachlorobiphenyl co-treated with PCB 180] results in decreased expression of DRC3 mRNA (PMID 25510870)
- [2,4,4'-trichlorobiphenyl co-treated with 2,5,2',5'-tetrachlorobiphenyl co-treated with 2,4,5,2',5'-pentachlorobiphenyl co-treated with 2,2',3',4,4',5-hexachlorobiphenyl co-treated with 2,4,5,2',4',5'-hexachlorobiphenyl co-treated with PCB 180] results in increased expression of DSCAML1 mRNA (PMID 25510870)
- [2,4,4'-trichlorobiphenyl co-treated with 2,5,2',5'-tetrachlorobiphenyl co-treated with 2,4,5,2',5'-pentachlorobiphenyl co-treated with 2,2',3',4,4',5-hexachlorobiphenyl co-treated with 2,4,5,2',4',5'-hexachlorobiphenyl co-treated with PCB 180] results in increased expression of DSCC1 mRNA (PMID 25510870)
- [2,4,4'-trichlorobiphenyl co-treated with 2,5,2',5'-tetrachlorobiphenyl co-treated with 2,4,5,2',5'-pentachlorobiphenyl co-treated with 2,2',3',4,4',5-hexachlorobiphenyl co-treated with 2,4,5,2',4',5'-hexachlorobiphenyl co-treated with PCB 180] results in decreased expression of DTNA mRNA (PMID 25510870)
- [2,4,4'-trichlorobiphenyl co-treated with 2,5,2',5'-tetrachlorobiphenyl co-treated with 2,4,5,2',5'-pentachlorobiphenyl co-treated with 2,2',3',4,4',5-hexachlorobiphenyl co-treated with 2,4,5,2',4',5'-hexachlorobiphenyl co-treated with PCB 180] results in decreased expression of DTNB mRNA (PMID 25510870)
- [2,4,4'-trichlorobiphenyl co-treated with 2,5,2',5'-tetrachlorobiphenyl co-treated with 2,4,5,2',5'-pentachlorobiphenyl co-treated with 2,2',3',4,4',5-hexachlorobiphenyl co-treated with 2,4,5,2',4',5'-hexachlorobiphenyl co-treated with PCB 180] results in increased expression of DUSP14 mRNA (PMID 25510870)
- [2,4,4'-trichlorobiphenyl co-treated with 2,5,2',5'-tetrachlorobiphenyl co-treated with 2,4,5,2',5'-pentachlorobiphenyl co-treated with 2,2',3',4,4',5-hexachlorobiphenyl co-treated with 2,4,5,2',4',5'-hexachlorobiphenyl co-treated with PCB 180] results in decreased expression of DUSP19 mRNA (PMID 25510870)
- [2,4,4'-trichlorobiphenyl co-treated with 2,5,2',5'-tetrachlorobiphenyl co-treated with 2,4,5,2',5'-pentachlorobiphenyl co-treated with 2,2',3',4,4',5-hexachlorobiphenyl co-treated with 2,4,5,2',4',5'-hexachlorobiphenyl co-treated with PCB 180] results in decreased expression of DVL3 mRNA (PMID 25510870)
- [2,4,4'-trichlorobiphenyl co-treated with 2,5,2',5'-tetrachlorobiphenyl co-treated with 2,4,5,2',5'-pentachlorobiphenyl co-treated with 2,2',3',4,4',5-hexachlorobiphenyl co-treated with 2,4,5,2',4',5'-hexachlorobiphenyl co-treated with PCB 180] results in increased expression of DXERTD223E mRNA (PMID 25510870)
- [2,4,4'-trichlorobiphenyl co-treated with 2,5,2',5'-tetrachlorobiphenyl co-treated with 2,4,5,2',5'-pentachlorobiphenyl co-treated with 2,2',3',4,4',5-hexachlorobiphenyl co-treated with 2,4,5,2',4',5'-hexachlorobiphenyl co-treated with PCB 180] results in decreased expression of DYNLT1C mRNA (PMID 25510870)
- [2,4,4'-trichlorobiphenyl co-treated with 2,5,2',5'-tetrachlorobiphenyl co-treated with 2,4,5,2',5'-pentachlorobiphenyl co-treated with 2,2',3',4,4',5-hexachlorobiphenyl co-treated with 2,4,5,2',4',5'-hexachlorobiphenyl co-treated with PCB 180] results in increased expression of DYRK2 mRNA (PMID 25510870)
- [2,4,4'-trichlorobiphenyl co-treated with 2,5,2',5'-tetrachlorobiphenyl co-treated with 2,4,5,2',5'-pentachlorobiphenyl co-treated with 2,2',3',4,4',5-hexachlorobiphenyl co-treated with 2,4,5,2',4',5'-hexachlorobiphenyl co-treated with PCB 180] results in increased expression of E2F2 mRNA (PMID 25510870)
- [2,4,4'-trichlorobiphenyl co-treated with 2,5,2',5'-tetrachlorobiphenyl co-treated with 2,4,5,2',5'-pentachlorobiphenyl co-treated with 2,2',3',4,4',5-hexachlorobiphenyl co-treated with 2,4,5,2',4',5'-hexachlorobiphenyl co-treated with PCB 180] results in increased expression of E2F7 mRNA (PMID 25510870)
- [2,4,4'-trichlorobiphenyl co-treated with 2,5,2',5'-tetrachlorobiphenyl co-treated with 2,4,5,2',5'-pentachlorobiphenyl co-treated with 2,2',3',4,4',5-hexachlorobiphenyl co-treated with 2,4,5,2',4',5'-hexachlorobiphenyl co-treated with PCB 180] results in increased expression of E2F8 mRNA (PMID 25510870)
- [2,4,4'-trichlorobiphenyl co-treated with 2,5,2',5'-tetrachlorobiphenyl co-treated with 2,4,5,2',5'-pentachlorobiphenyl co-treated with 2,2',3',4,4',5-hexachlorobiphenyl co-treated with 2,4,5,2',4',5'-hexachlorobiphenyl co-treated with PCB 180] results in increased expression of EBF1 mRNA (PMID 25510870)
- [2,4,4'-trichlorobiphenyl co-treated with 2,5,2',5'-tetrachlorobiphenyl co-treated with 2,4,5,2',5'-pentachlorobiphenyl co-treated with 2,2',3',4,4',5-hexachlorobiphenyl co-treated with 2,4,5,2',4',5'-hexachlorobiphenyl co-treated with PCB 180] results in increased expression of EBF2 mRNA (PMID 25510870)
- [2,4,4'-trichlorobiphenyl co-treated with 2,5,2',5'-tetrachlorobiphenyl co-treated with 2,4,5,2',5'-pentachlorobiphenyl co-treated with 2,2',3',4,4',5-hexachlorobiphenyl co-treated with 2,4,5,2',4',5'-hexachlorobiphenyl co-treated with PCB 180] results in increased expression of EBF3 mRNA (PMID 25510870)
- [2,4,4'-trichlorobiphenyl co-treated with 2,5,2',5'-tetrachlorobiphenyl co-treated with 2,4,5,2',5'-pentachlorobiphenyl co-treated with 2,2',3',4,4',5-hexachlorobiphenyl co-treated with 2,4,5,2',4',5'-hexachlorobiphenyl co-treated with PCB 180] results in increased expression of ECT2 mRNA (PMID 25510870)
- [2,4,4'-trichlorobiphenyl co-treated with 2,5,2',5'-tetrachlorobiphenyl co-treated with 2,4,5,2',5'-pentachlorobiphenyl co-treated with 2,2',3',4,4',5-hexachlorobiphenyl co-treated with 2,4,5,2',4',5'-hexachlorobiphenyl co-treated with PCB 180] results in decreased expression of EEF2K mRNA (PMID 25510870)
- [2,4,4'-trichlorobiphenyl co-treated with 2,5,2',5'-tetrachlorobiphenyl co-treated with 2,4,5,2',5'-pentachlorobiphenyl co-treated with 2,2',3',4,4',5-hexachlorobiphenyl co-treated with 2,4,5,2',4',5'-hexachlorobiphenyl co-treated with PCB 180] results in increased expression of EFCAB11 mRNA (PMID 25510870)
- [2,4,4'-trichlorobiphenyl co-treated with 2,5,2',5'-tetrachlorobiphenyl co-treated with 2,4,5,2',5'-pentachlorobiphenyl co-treated with 2,2',3',4,4',5-hexachlorobiphenyl co-treated with 2,4,5,2',4',5'-hexachlorobiphenyl co-treated with PCB 180] results in decreased expression of EFNA3 mRNA (PMID 25510870)
- [2,4,4'-trichlorobiphenyl co-treated with 2,5,2',5'-tetrachlorobiphenyl co-treated with 2,4,5,2',5'-pentachlorobiphenyl co-treated with 2,2',3',4,4',5-hexachlorobiphenyl co-treated with 2,4,5,2',4',5'-hexachlorobiphenyl co-treated with PCB 180] results in increased expression of EGF mRNA (PMID 25510870)
- [2,4,4'-trichlorobiphenyl co-treated with 2,5,2',5'-tetrachlorobiphenyl co-treated with 2,4,5,2',5'-pentachlorobiphenyl co-treated with 2,2',3',4,4',5-hexachlorobiphenyl co-treated with 2,4,5,2',4',5'-hexachlorobiphenyl co-treated with PCB 180] results in increased expression of EIF4EBP3 mRNA (PMID 25510870)
- [2,4,4'-trichlorobiphenyl co-treated with 2,5,2',5'-tetrachlorobiphenyl co-treated with 2,4,5,2',5'-pentachlorobiphenyl co-treated with 2,2',3',4,4',5-hexachlorobiphenyl co-treated with 2,4,5,2',4',5'-hexachlorobiphenyl co-treated with PCB 180] results in increased expression of ELAVL2 mRNA (PMID 25510870)
- [2,4,4'-trichlorobiphenyl co-treated with 2,5,2',5'-tetrachlorobiphenyl co-treated with 2,4,5,2',5'-pentachlorobiphenyl co-treated with 2,2',3',4,4',5-hexachlorobiphenyl co-treated with 2,4,5,2',4',5'-hexachlorobiphenyl co-treated with PCB 180] results in decreased expression of ELF4 mRNA (PMID 25510870)
- [2,4,4'-trichlorobiphenyl co-treated with 2,5,2',5'-tetrachlorobiphenyl co-treated with 2,4,5,2',5'-pentachlorobiphenyl co-treated with 2,2',3',4,4',5-hexachlorobiphenyl co-treated with 2,4,5,2',4',5'-hexachlorobiphenyl co-treated with PCB 180] results in decreased expression of ELK4 mRNA (PMID 25510870)
- [2,4,4'-trichlorobiphenyl co-treated with 2,5,2',5'-tetrachlorobiphenyl co-treated with 2,4,5,2',5'-pentachlorobiphenyl co-treated with 2,2',3',4,4',5-hexachlorobiphenyl co-treated with 2,4,5,2',4',5'-hexachlorobiphenyl co-treated with PCB 180] results in increased expression of ELL3 mRNA (PMID 25510870)
- [2,4,4'-trichlorobiphenyl co-treated with 2,5,2',5'-tetrachlorobiphenyl co-treated with 2,4,5,2',5'-pentachlorobiphenyl co-treated with 2,2',3',4,4',5-hexachlorobiphenyl co-treated with 2,4,5,2',4',5'-hexachlorobiphenyl co-treated with PCB 180] results in decreased expression of ELMO3 mRNA (PMID 25510870)
- [2,4,4'-trichlorobiphenyl co-treated with 2,5,2',5'-tetrachlorobiphenyl co-treated with 2,4,5,2',5'-pentachlorobiphenyl co-treated with 2,2',3',4,4',5-hexachlorobiphenyl co-treated with 2,4,5,2',4',5'-hexachlorobiphenyl co-treated with PCB 180] results in increased expression of ENC1 mRNA (PMID 25510870)
- [2,4,4'-trichlorobiphenyl co-treated with 2,5,2',5'-tetrachlorobiphenyl co-treated with 2,4,5,2',5'-pentachlorobiphenyl co-treated with 2,2',3',4,4',5-hexachlorobiphenyl co-treated with 2,4,5,2',4',5'-hexachlorobiphenyl co-treated with PCB 180] results in decreased expression of ENO2 mRNA (PMID 25510870)
- [2,4,4'-trichlorobiphenyl co-treated with 2,5,2',5'-tetrachlorobiphenyl co-treated with 2,4,5,2',5'-pentachlorobiphenyl co-treated with 2,2',3',4,4',5-hexachlorobiphenyl co-treated with 2,4,5,2',4',5'-hexachlorobiphenyl co-treated with PCB 180] results in decreased expression of ENPP2 mRNA (PMID 25510870)
- [2,4,4'-trichlorobiphenyl co-treated with 2,5,2',5'-tetrachlorobiphenyl co-treated with 2,4,5,2',5'-pentachlorobiphenyl co-treated with 2,2',3',4,4',5-hexachlorobiphenyl co-treated with 2,4,5,2',4',5'-hexachlorobiphenyl co-treated with PCB 180] results in decreased expression of ENTPD4 mRNA (PMID 25510870)
- [2,4,4'-trichlorobiphenyl co-treated with 2,5,2',5'-tetrachlorobiphenyl co-treated with 2,4,5,2',5'-pentachlorobiphenyl co-treated with 2,2',3',4,4',5-hexachlorobiphenyl co-treated with 2,4,5,2',4',5'-hexachlorobiphenyl co-treated with PCB 180] results in increased expression of EOMES mRNA (PMID 25510870)
- [2,4,4'-trichlorobiphenyl co-treated with 2,5,2',5'-tetrachlorobiphenyl co-treated with 2,4,5,2',5'-pentachlorobiphenyl co-treated with 2,2',3',4,4',5-hexachlorobiphenyl co-treated with 2,4,5,2',4',5'-hexachlorobiphenyl co-treated with PCB 180] results in increased expression of EP400 mRNA (PMID 25510870)
- [2,4,4'-trichlorobiphenyl co-treated with 2,5,2',5'-tetrachlorobiphenyl co-treated with 2,4,5,2',5'-pentachlorobiphenyl co-treated with 2,2',3',4,4',5-hexachlorobiphenyl co-treated with 2,4,5,2',4',5'-hexachlorobiphenyl co-treated with PCB 180] results in decreased expression of EPB41L5 mRNA (PMID 25510870)
- [2,4,4'-trichlorobiphenyl co-treated with 2,5,2',5'-tetrachlorobiphenyl co-treated with 2,4,5,2',5'-pentachlorobiphenyl co-treated with 2,2',3',4,4',5-hexachlorobiphenyl co-treated with 2,4,5,2',4',5'-hexachlorobiphenyl co-treated with PCB 180] results in decreased expression of EPHA5 mRNA (PMID 25510870)
- [2,4,4'-trichlorobiphenyl co-treated with 2,5,2',5'-tetrachlorobiphenyl co-treated with 2,4,5,2',5'-pentachlorobiphenyl co-treated with 2,2',3',4,4',5-hexachlorobiphenyl co-treated with 2,4,5,2',4',5'-hexachlorobiphenyl co-treated with PCB 180] results in decreased expression of EPPIN mRNA (PMID 25510870)
- [2,4,4'-trichlorobiphenyl co-treated with 2,5,2',5'-tetrachlorobiphenyl co-treated with 2,4,5,2',5'-pentachlorobiphenyl co-treated with 2,2',3',4,4',5-hexachlorobiphenyl co-treated with 2,4,5,2',4',5'-hexachlorobiphenyl co-treated with PCB 180] results in decreased expression of EPS8L2 mRNA (PMID 25510870)
- [2,4,4'-trichlorobiphenyl co-treated with 2,5,2',5'-tetrachlorobiphenyl co-treated with 2,4,5,2',5'-pentachlorobiphenyl co-treated with 2,2',3',4,4',5-hexachlorobiphenyl co-treated with 2,4,5,2',4',5'-hexachlorobiphenyl co-treated with PCB 180] results in increased expression of ERCC6L mRNA (PMID 25510870)
- [2,4,4'-trichlorobiphenyl co-treated with 2,5,2',5'-tetrachlorobiphenyl co-treated with 2,4,5,2',5'-pentachlorobiphenyl co-treated with 2,2',3',4,4',5-hexachlorobiphenyl co-treated with 2,4,5,2',4',5'-hexachlorobiphenyl co-treated with PCB 180] results in increased expression of ERI1 mRNA (PMID 25510870)
- [2,4,4'-trichlorobiphenyl co-treated with 2,5,2',5'-tetrachlorobiphenyl co-treated with 2,4,5,2',5'-pentachlorobiphenyl co-treated with 2,2',3',4,4',5-hexachlorobiphenyl co-treated with 2,4,5,2',4',5'-hexachlorobiphenyl co-treated with PCB 180] results in decreased expression of ERI2 mRNA (PMID 25510870)
- [2,4,4'-trichlorobiphenyl co-treated with 2,5,2',5'-tetrachlorobiphenyl co-treated with 2,4,5,2',5'-pentachlorobiphenyl co-treated with 2,2',3',4,4',5-hexachlorobiphenyl co-treated with 2,4,5,2',4',5'-hexachlorobiphenyl co-treated with PCB 180] results in decreased expression of ESCO1 mRNA (PMID 25510870)
- [2,4,4'-trichlorobiphenyl co-treated with 2,5,2',5'-tetrachlorobiphenyl co-treated with 2,4,5,2',5'-pentachlorobiphenyl co-treated with 2,2',3',4,4',5-hexachlorobiphenyl co-treated with 2,4,5,2',4',5'-hexachlorobiphenyl co-treated with PCB 180] results in increased expression of ESCO2 mRNA (PMID 25510870)
- [2,4,4'-trichlorobiphenyl co-treated with 2,5,2',5'-tetrachlorobiphenyl co-treated with 2,4,5,2',5'-pentachlorobiphenyl co-treated with 2,2',3',4,4',5-hexachlorobiphenyl co-treated with 2,4,5,2',4',5'-hexachlorobiphenyl co-treated with PCB 180] results in increased expression of ESPL1 mRNA (PMID 25510870)
- [2,4,4'-trichlorobiphenyl co-treated with 2,5,2',5'-tetrachlorobiphenyl co-treated with 2,4,5,2',5'-pentachlorobiphenyl co-treated with 2,2',3',4,4',5-hexachlorobiphenyl co-treated with 2,4,5,2',4',5'-hexachlorobiphenyl co-treated with PCB 180] results in decreased expression of ESRRB mRNA (PMID 25510870)
- [2,4,4'-trichlorobiphenyl co-treated with 2,5,2',5'-tetrachlorobiphenyl co-treated with 2,4,5,2',5'-pentachlorobiphenyl co-treated with 2,2',3',4,4',5-hexachlorobiphenyl co-treated with 2,4,5,2',4',5'-hexachlorobiphenyl co-treated with PCB 180] results in decreased expression of ESYT3 mRNA (PMID 25510870)
- [2,4,4'-trichlorobiphenyl co-treated with 2,5,2',5'-tetrachlorobiphenyl co-treated with 2,4,5,2',5'-pentachlorobiphenyl co-treated with 2,2',3',4,4',5-hexachlorobiphenyl co-treated with 2,4,5,2',4',5'-hexachlorobiphenyl co-treated with PCB 180] results in decreased expression of ETNPPL mRNA (PMID 25510870)
- [2,4,4'-trichlorobiphenyl co-treated with 2,5,2',5'-tetrachlorobiphenyl co-treated with 2,4,5,2',5'-pentachlorobiphenyl co-treated with 2,2',3',4,4',5-hexachlorobiphenyl co-treated with 2,4,5,2',4',5'-hexachlorobiphenyl co-treated with PCB 180] results in decreased expression of ETV1 mRNA (PMID 25510870)
- [2,4,4'-trichlorobiphenyl co-treated with 2,5,2',5'-tetrachlorobiphenyl co-treated with 2,4,5,2',5'-pentachlorobiphenyl co-treated with 2,2',3',4,4',5-hexachlorobiphenyl co-treated with 2,4,5,2',4',5'-hexachlorobiphenyl co-treated with PCB 180] results in increased expression of EXO1 mRNA (PMID 25510870)
- [2,4,4'-trichlorobiphenyl co-treated with 2,5,2',5'-tetrachlorobiphenyl co-treated with 2,4,5,2',5'-pentachlorobiphenyl co-treated with 2,2',3',4,4',5-hexachlorobiphenyl co-treated with 2,4,5,2',4',5'-hexachlorobiphenyl co-treated with PCB 180] results in increased expression of EZH2 mRNA (PMID 25510870)
- [2,4,4'-trichlorobiphenyl co-treated with 2,5,2',5'-tetrachlorobiphenyl co-treated with 2,4,5,2',5'-pentachlorobiphenyl co-treated with 2,2',3',4,4',5-hexachlorobiphenyl co-treated with 2,4,5,2',4',5'-hexachlorobiphenyl co-treated with PCB 180] results in increased expression of F2R mRNA (PMID 25510870)
- [2,4,4'-trichlorobiphenyl co-treated with 2,5,2',5'-tetrachlorobiphenyl co-treated with 2,4,5,2',5'-pentachlorobiphenyl co-treated with 2,2',3',4,4',5-hexachlorobiphenyl co-treated with 2,4,5,2',4',5'-hexachlorobiphenyl co-treated with PCB 180] results in decreased expression of FABP9 mRNA (PMID 25510870)
- [2,4,4'-trichlorobiphenyl co-treated with 2,5,2',5'-tetrachlorobiphenyl co-treated with 2,4,5,2',5'-pentachlorobiphenyl co-treated with 2,2',3',4,4',5-hexachlorobiphenyl co-treated with 2,4,5,2',4',5'-hexachlorobiphenyl co-treated with PCB 180] results in decreased expression of FAIM2 mRNA (PMID 25510870)
- [2,4,4'-trichlorobiphenyl co-treated with 2,5,2',5'-tetrachlorobiphenyl co-treated with 2,4,5,2',5'-pentachlorobiphenyl co-treated with 2,2',3',4,4',5-hexachlorobiphenyl co-treated with 2,4,5,2',4',5'-hexachlorobiphenyl co-treated with PCB 180] results in decreased expression of FAM13C mRNA (PMID 25510870)
- [2,4,4'-trichlorobiphenyl co-treated with 2,5,2',5'-tetrachlorobiphenyl co-treated with 2,4,5,2',5'-pentachlorobiphenyl co-treated with 2,2',3',4,4',5-hexachlorobiphenyl co-treated with 2,4,5,2',4',5'-hexachlorobiphenyl co-treated with PCB 180] results in decreased expression of FAM217B mRNA (PMID 25510870)
- [2,4,4'-trichlorobiphenyl co-treated with 2,5,2',5'-tetrachlorobiphenyl co-treated with 2,4,5,2',5'-pentachlorobiphenyl co-treated with 2,2',3',4,4',5-hexachlorobiphenyl co-treated with 2,4,5,2',4',5'-hexachlorobiphenyl co-treated with PCB 180] results in decreased expression of FAM43B mRNA (PMID 25510870)
- [2,4,4'-trichlorobiphenyl co-treated with 2,5,2',5'-tetrachlorobiphenyl co-treated with 2,4,5,2',5'-pentachlorobiphenyl co-treated with 2,2',3',4,4',5-hexachlorobiphenyl co-treated with 2,4,5,2',4',5'-hexachlorobiphenyl co-treated with PCB 180] results in increased expression of FAM53B mRNA (PMID 25510870)
- [2,4,4'-trichlorobiphenyl co-treated with 2,5,2',5'-tetrachlorobiphenyl co-treated with 2,4,5,2',5'-pentachlorobiphenyl co-treated with 2,2',3',4,4',5-hexachlorobiphenyl co-treated with 2,4,5,2',4',5'-hexachlorobiphenyl co-treated with PCB 180] results in increased expression of FANCA mRNA (PMID 25510870)
- [2,4,4'-trichlorobiphenyl co-treated with 2,5,2',5'-tetrachlorobiphenyl co-treated with 2,4,5,2',5'-pentachlorobiphenyl co-treated with 2,2',3',4,4',5-hexachlorobiphenyl co-treated with 2,4,5,2',4',5'-hexachlorobiphenyl co-treated with PCB 180] results in increased expression of FANCD2 mRNA (PMID 25510870)
- [2,4,4'-trichlorobiphenyl co-treated with 2,5,2',5'-tetrachlorobiphenyl co-treated with 2,4,5,2',5'-pentachlorobiphenyl co-treated with 2,2',3',4,4',5-hexachlorobiphenyl co-treated with 2,4,5,2',4',5'-hexachlorobiphenyl co-treated with PCB 180] results in increased expression of FANCI mRNA (PMID 25510870)
- [2,4,4'-trichlorobiphenyl co-treated with 2,5,2',5'-tetrachlorobiphenyl co-treated with 2,4,5,2',5'-pentachlorobiphenyl co-treated with 2,2',3',4,4',5-hexachlorobiphenyl co-treated with 2,4,5,2',4',5'-hexachlorobiphenyl co-treated with PCB 180] results in increased expression of FARSA mRNA (PMID 25510870)
- [2,4,4'-trichlorobiphenyl co-treated with 2,5,2',5'-tetrachlorobiphenyl co-treated with 2,4,5,2',5'-pentachlorobiphenyl co-treated with 2,2',3',4,4',5-hexachlorobiphenyl co-treated with 2,4,5,2',4',5'-hexachlorobiphenyl co-treated with PCB 180] results in increased expression of FASTKD2 mRNA (PMID 25510870)
- [2,4,4'-trichlorobiphenyl co-treated with 2,5,2',5'-tetrachlorobiphenyl co-treated with 2,4,5,2',5'-pentachlorobiphenyl co-treated with 2,2',3',4,4',5-hexachlorobiphenyl co-treated with 2,4,5,2',4',5'-hexachlorobiphenyl co-treated with PCB 180] results in decreased expression of FAT2 mRNA (PMID 25510870)
- [2,4,4'-trichlorobiphenyl co-treated with 2,5,2',5'-tetrachlorobiphenyl co-treated with 2,4,5,2',5'-pentachlorobiphenyl co-treated with 2,2',3',4,4',5-hexachlorobiphenyl co-treated with 2,4,5,2',4',5'-hexachlorobiphenyl co-treated with PCB 180] results in increased expression of FAT3 mRNA (PMID 25510870)
- [2,4,4'-trichlorobiphenyl co-treated with 2,5,2',5'-tetrachlorobiphenyl co-treated with 2,4,5,2',5'-pentachlorobiphenyl co-treated with 2,2',3',4,4',5-hexachlorobiphenyl co-treated with 2,4,5,2',4',5'-hexachlorobiphenyl co-treated with PCB 180] results in increased expression of FBXO5 mRNA (PMID 25510870)
- [2,4,4'-trichlorobiphenyl co-treated with 2,5,2',5'-tetrachlorobiphenyl co-treated with 2,4,5,2',5'-pentachlorobiphenyl co-treated with 2,2',3',4,4',5-hexachlorobiphenyl co-treated with 2,4,5,2',4',5'-hexachlorobiphenyl co-treated with PCB 180] results in increased expression of FCGR1 mRNA (PMID 25510870)
- [2,4,4'-trichlorobiphenyl co-treated with 2,5,2',5'-tetrachlorobiphenyl co-treated with 2,4,5,2',5'-pentachlorobiphenyl co-treated with 2,2',3',4,4',5-hexachlorobiphenyl co-treated with 2,4,5,2',4',5'-hexachlorobiphenyl co-treated with PCB 180] results in increased expression of FCRL5 mRNA (PMID 25510870)
- [2,4,4'-trichlorobiphenyl co-treated with 2,5,2',5'-tetrachlorobiphenyl co-treated with 2,4,5,2',5'-pentachlorobiphenyl co-treated with 2,2',3',4,4',5-hexachlorobiphenyl co-treated with 2,4,5,2',4',5'-hexachlorobiphenyl co-treated with PCB 180] results in decreased expression of FER1L4 mRNA (PMID 25510870)
- [2,4,4'-trichlorobiphenyl co-treated with 2,5,2',5'-tetrachlorobiphenyl co-treated with 2,4,5,2',5'-pentachlorobiphenyl co-treated with 2,2',3',4,4',5-hexachlorobiphenyl co-treated with 2,4,5,2',4',5'-hexachlorobiphenyl co-treated with PCB 180] results in increased expression of FGD1 mRNA (PMID 25510870)
- [2,4,4'-trichlorobiphenyl co-treated with 2,5,2',5'-tetrachlorobiphenyl co-treated with 2,4,5,2',5'-pentachlorobiphenyl co-treated with 2,2',3',4,4',5-hexachlorobiphenyl co-treated with 2,4,5,2',4',5'-hexachlorobiphenyl co-treated with PCB 180] results in decreased expression of FGD4 mRNA (PMID 25510870)
